Pathway figure: MicroRNA Profiling in Mucosal Biopsies of Eosinophilic Esophagitis Patients Pre and Post Treatment with Steroids and Relationship with mRNA Targets
Paper: MicroRNA Profiling in Mucosal Biopsies of Eosinophilic Esophagitis Patients Pre and Post Treatment with Steroids and Relationship with mRNA Targets. Shaolei Lu, et al. PLoS One. 2012;7(7):e40676. PMC3398046, F5
Possible Homo sapiens genes, matched automatically to the figure's text: TPSB2, TNFAIP6, TP53BP2, SAMSN1, TFPI, LCP2, ZFAND5, C1R, TAB3, B4GALT1, RIOK3, TAX1BP1, ADIPOR1, RNF11, KRT4, RTP4, MYO6
Possible Mus musculus genes, matched automatically to the figure's text: Tpsb2, Tpsab1, Tnfaip6, Samsn1, Tfpi, Lcp2, Zfand5, Tab3, B4galt1, Riok3, Tax1bp1, Adipor1, Rnf11, Krt4, Rtp4, Myo6

Caption: One of the primary pathway networks is associated with network functions of “Inflammatory Response, Cell-To-Cell Signaling and Interaction, Hematological System Development and Function”.
